MPP1
Organism: Homo sapiens

Complexes listed under this subunit:
- MPP1 x6 [PDB; PDB:3ney]
- GYPC, MPP1 [PDB; PDB:2ejy]